Pathway figure: Canonical and non-canonical NFKB pathways
Paper: NF-κB Signaling Pathway and its Potential as a Target for Therapy in Lymphoid Neoplasms. Li Yu, et al. Blood Rev. ;31(2):77-92. PMC5382109, Figure 1
Candidate Homo sapiens genes, from OCR of the figure and alias matching: TRAF6, SYK, BTK, BCL10, RELB, RELA, REL, CD79B

Caption: The canonical and non-canonical NF-κB pathways. The canonical and non-canonical NF-κB signaling pathways are shown in the left and right of the figure. The canonical pathway is activated by the C-like receptors 4, TNF receptors' family and the antigen receptors BCR and TCR, while the non-canonical pathway is activated by other receptors, such as BAFF-R, CD40, RANK, CD30, and LTβ-R. Arrows indicate activating steps.
